Candidate Homo sapiens genes, from OCR of the figure and alias matching: CTNNB1, MYF5, APC, GSK3B, LMO7, HES1, HEY1, BMP4, MTOR, EGF, PPA2, CDK1, SAMD9L

Caption: The molecular background of major signaling pathways responsible for proper development of muscles and muscle stem cells in normal tissues and tissues affected by laminopathy. Only major signaling pathways are shown. In the case of Wnt and Notch signaling pathways, only essential fragments of pathways for muscle tissues are shown. In the case of TGFβ-related pathways, only four different pathways are shown as an example of possible interactions. a Wnt/β-catenin signaling is activated by ligands of the Frizzled receptor, which triggers a signaling cascade resulting in the displacement of the multifunctional kinase GSK3β from the APC/Axin/GSK3β complex. Free GSK3β is not able to phosphorylate β-catenin. Hypophosphorylated β-catenin accumulates in the cytoplasm and is translocated to the nucleus, where it can be immobilized in nuclear envelope (NE) by emerin binding (inactive β-catenin) or can translocate to the nucleoplasm, where it activates its target genes via TCF/LEF (T cell factor/lymphoid enhancer factor) transcription factors. Mutations in emerin could change β-catenin cellular localization and thus influence its activity. In the absence of Wnt, cytoplasmic β-catenin is constantly phosphorylated by GSK3β in a protein complex, which leads to β-catenin ubiquitination and proteasomal degradation. b For proper myoblast differentiation, LIM-domain only 7 (Lmo7) is needed. This is a transcription factor that regulates Pax3 expression. Emerin binds to and inhibits the activity of Lmo7. c Notch binding to ligand elicits several steps of cleavage; thus the intracellular domain (NICD) of this protein is released and translocated into the nucleus where it forms a complex with the DNA-binding CSL transcription factor and the transcriptional co-activator Maml. This complex induces the expression of Hes1 and Hes5 genes. The Notch repressive effect on muscle differentiation arises from intracellular domain of Notch (NICD) ability to prevent binding between MAML and Mef2. d Bmp4 acts by augmentation of Notch-dependent transcription, inducing phosphorylation of Smads, which after heterodimerization with Smad4 leads to transcription stimulation of target genes including expression of Hes1 and Hey1 molecules. e, f SREBP1 interacts with pre-lamin A, but not with the mature form of this protein. SREBP1 is a transcription factor which regulates lipogenesis, and plays a role in the transactivation of the PPARγ promoter (f). Following activation by retinoic acid, PPARγ forms heterodimers with RXR (retinoid X receptor) and modulates gene transcription. Mutations of lamin A cause the retention of SREBP1 at the NE and decrease the SREBP1 level in the nucleoplasm, which reduces the expression of PPARγ and other genes. g, h Lamin A is phosphorylated on the S404 residue by Akt/PKB kinase downstream of the phosphoinositide-3-kinase (PI3 kinase) signaling pathway. The phosphorylation of lamin A might modulate interaction with protein partners, impair lamin polymerization or promote association with the 14.3.3 protein. Lamin mutations can inhibit S404 phosphorylation and lead to changes in NE stability. j The MAPK kinases activate extracellular signal-regulated kinase (ERK) and c-Jun NH[]-terminal kinase (JNK). Active, phosphorylated ERK1/2 and JNK kinases are translocated to the nucleus where they interact with A-type lamins at the nuclear periphery and phosphorylate c-Fos and c-Jun, causing their release from the NE, thus allowing the transcriptional activation of responsive genes. Lamin A mutations, inhibit the binding of mutated lamin A/C proteins with ERK and JNK kinases, cause their release from the complex with lamins and in consequence increase the activity. k, l Lamins could modulate TGF-β-dependent signaling through interaction with protein phosphatase 2A (PP2A). PP2A dephosphorylates pRb, and dephosphorylated Rb is able to bind MyoD. The MyoD-Rb-lamin A-LAP2α complex induces the expression of genes associated with myogenesis. Cdk4 phosphorylates MyoD, releasing it from the lamina-LAP2α-pRb complex, leading to the inactivation of myogenesis. This creates an opportunity for pRb to take part in the regulation of cell cycle progression and proliferation. In the absence of wild-type lamin A/C, PP2 is unable to dephosphorylate pRb in the lamin A-LAP2α complex. Phosphorylated pRb does not bind MyoD, and this leads to inactivation of myogenesis and a decrease in MyoD and pRb levels. See main text for adetailed description
Paper: Muscle development, regeneration and laminopathies: how lamins or lamina-associated proteins can contribute to muscle development, regeneration and disease. Magda Dubinska-Magiera, et al. Cell Mol Life Sci. 2013 Aug;70(15):2713-2741. PMC3708280, F3
Pathway figure: Molecular background of major signaling pathways responsible for proper development of muscles and muscle stem cells in normal tissues and tissues affected by laminopathy
